Candidate Homo sapiens genes, from OCR of the figure and alias matching: ADH6, MDH2

Caption: Metabolic maps of the metabolically engineered Saccharomyces cerevisiae strains constructed in this study. (a) BSW4 strain expressing two genes related to the Ehrlich pathway (kivd and ADH6). (b) BSW191 strain expressing genes related to the Ehrlich pathway (kivd and ADH6), mitochondrial valine biosynthetic pathway (ILV2), artificial valine biosynthetic pathway in the cytosol (ILV2c, ILV5c, and ILV3c), and transhydrogenase-like shunt (PYC2, MDH2, and sMAE1). Black lines indicate the overexpressed or constructed reactions in these strains. Dotted lines represent translocation between mitochondria and cytosol. Pyr, pyruvate; 2-KIV, 2-ketoisovalerate.
Paper: Increased isobutanol production in Saccharomyces cerevisiae by eliminating competing pathways and resolving cofactor imbalance. Fumio Matsuda, et al. Microb Cell Fact. 2013;12:119-119. PMC3866936, F1
Pathway figure: Metabolic maps of the metabolically engineered Saccharomyces cerevisiae strains constructed in this study
